ZNRF3-AS1 (Homo sapiens): relations recorded in Comparative Toxicogenomics Database

ZNRF3-AS1 is affected by fipronil [PMID 28991164].